Organism: Homo sapiens

Regulation collected from pathway and interaction resources:
- AR (Androgen receptor) regulates transcription of [this gene product] [HTRIdb; PMID 20610535]
- Binding partners, no direction known: ABL1 [DOMINO, SPIKE; PMID 17474147]; FBLN5 [DOMINO, SPIKE; PMID 17581631]; FYN [DOMINO, SPIKE; PMID 17474147]

Intercellular roles and location: ecm, extracellular, intracellular, ligand regulator, secreted

Target: LTBP2
Identifier: Q14767
Protein name: Latent-transforming growth factor beta-binding protein 2